Organism: Homo sapiens
Source: HPA subcellular, additional location

Members (5):
1. APOC3, ELOC, FAM13A, NLK, PVALB

Category: Cell Junctions;Nucleoli